Possible Homo sapiens genes, matched automatically to the figure's text: NAMPT, SIRT1, SIRT6, IDH1, IDH2
Possible Mus musculus genes, matched automatically to the figure's text: Nampt, Sirt1, Sirt6, ac, Idh1, Idh2

Caption: A. Acetyl-CoA and histone acetylation. Various metabolic pathways lead to the formation of acetyl-CoA, which is then utilized as an acetyl group donor during histone acetyltransferase-dependent acetylation of nucleosomal histones. B. NAD can be de novo synthesized from amino acids such as tryptophan and also through the salvage pathway. NAD+ is an obligatory cofactor for the activity of SIRT1 and SIRT6, which decetylase histone H3K9/14 and H3K9/56, respectively. Decetylation of histone H3 by these sirtuins modulate the expression of metabolic genes, thereby altering metabolic pathways such as glycolysis, gluconeogenesis, mitochondrial respiration, fatty acid oxidation and lipogenesis. C. S-adenosylmethionine (SAM) is generated through methionine byosinthesis pathway and it is the universal donor of methyl groups to both histone methyltransferases (HMTs) and DNA methyltransferases (DNMTs). Within this metabolic pathway, S-adenosyl homocysteine (SAH) functions as a repressor of both DNMTs and histone lysine demethylases (KDMs). Alpha-ketogluterate (a-KG) is generated through the TCA cycle and serves as an obligatory cofactor for the catalytic activity of KDMs and ten-eleven translocation (TETs) enzymes. TETs oxidized DNA by successive catalysis of methylated cytosines into 5-hydroxymethylcytosine (5hmC), 5-carboxylcytosine (5caC) and 5-formylcytosine (5fC).
Paper: Interplay between metabolism and epigenetics: a nuclear adaptation to environmental changes. Jean-Pierre Etchegaray, et al. Mol Cell. ;62(5):695-711. PMC4893201, F1
Pathway figure: Interplay between metabolism and epigenetics: a nuclear adaptation to environmental changes
